MNXR185271: butanoyl-CoA dehydrogenase complex (NAD(+), ferredoxin)

Reaction: 2 NADH + (2E)-butenoyl-CoA + 2 Oxidized-ferredoxins = butanoyl-CoA + 2 Reduced-ferredoxins + 2 NAD(+)
Mass and charge balanced.
Compounds:
- NADH (MNXM10; chebi:57945), C21H27N7O14P2, charge -2, SMILES NC(=O)C1=CN([C@@H]2O[C@H](COP(=O)([O-])OP(=O)([O-])OC[C@H]3O[C@@H](N4C=NC5=C4N=CN=C5N)[C@H](O)[C@@H]3O)[C@@H](O)[C@H]2O)C=CC1
- (2E)-butenoyl-CoA (MNXM1363936; chebi:57332), C25H36N7O17P3S, charge -4, SMILES C/C=C/C(=O)SCCNC(=O)CCNC(=O)[C@H](O)C(C)(C)COP(=O)([O-])OP(=O)([O-])OC[C@H]1O[C@@H](N2C=NC3=C2N=CN=C3N)[C@H](O)[C@@H]1OP(=O)([O-])[O-]
- Oxidized-ferredoxins (MNXM588581; seedM:cpd27757), Fe2S2*8, charge 6, SMILES [*][*][Fe+3]1([*][*])S[Fe+3]([*][*])([*][*])S1
- butanoyl-CoA (MNXM1104300; chebi:57371), C25H38N7O17P3S, charge -4, SMILES CCCC(=O)SCCNC(=O)CCNC(=O)[C@H](O)C(C)(C)COP(=O)([O-])OP(=O)([O-])OC[C@H]1O[C@@H](N2C=NC3=C2N=CN=C3N)[C@H](O)[C@@H]1OP(=O)([O-])[O-]
- Reduced-ferredoxins (MNXM681091; seedM:cpd28082), Fe2S2*8, charge 5, SMILES [*][*][Fe+2]1([*][*])S[Fe+3]([*][*])([*][*])S1
- NAD(+) (MNXM8; chebi:57540), C21H26N7O14P2, charge -1, SMILES NC(=O)C1=CC=C[N+]([C@@H]2O[C@H](COP(=O)([O-])OP(=O)([O-])OC[C@H]3O[C@@H](N4C=NC5=C4N=CN=C5N)[C@H](O)[C@@H]3O)[C@@H](O)[C@H]2O)=C1
EC numbers: 1.3.1.109 (butanoyl-CoA dehydrogenase complex (NAD(+), ferredoxin))

The same reaction in each source database:
- ModelSEED rxn43619: 2 NAD + Butyryl-CoA + 2 Reduced-ferredoxins = 2 NADH + Crotonyl-CoA + 2 Oxidized-ferredoxins
